Acetylgalactosamine
Salmo salar, Comparative Toxicogenomics Database, MeSH D000116

Effects on cell and tissue processes:
- [Dichlorodiphenyl Dichloroethylene affects cellular carbohydrate metabolic process] which results in increased abundance of Acetylgalactosamine, in Hepatocytes, Cells, Cultured (PMID 29148584)
